Organism: Mus musculus
Source: CORUM 5.0

Subunits:
1. Pde6c
2. Pde6h

Complex: Pde6c-Pde6h complex